Reaction catalysed:
- keto-D-tagatose = keto-D-sorbose
- D-allulose = keto-D-fructose
Rhea reactions: D-allulose = keto-D-fructose (RHEA:42360); keto-D-tagatose = keto-D-sorbose (RHEA:43048); D-ribulose = D-xylulose (RHEA:51544); L-ribulose = L-xylulose (RHEA:53268)
Cofactors recorded on its proteins: Mn(2+) (4)

Swiss-Prot proteins (4 in 4 organisms):
- Cereibacter sphaeroides (Rhodobacter sphaeroides): C1KKR1
- Mesorhizobium japonicum (strain LMG 29417 / CECT 9101 / MAFF 303099) (Mesorhizobium loti (strain MAFF 303099)): mll3595 (Q98FW0)
- Methylomonas sp. (strain DH-1): AYM39_05640 (A0A172U6X0)
- Pseudomonas cichorii: O50580

This is EC 5.1.3.31, D-tagatose 3-epimerase.
Other names: ketose 3-epimerase; L-ribulose 3-epimerase
Class: Isomerases (EC 5.-.-.-) > Racemases and epimerases (EC 5.1.-.-) > Acting on carbohydrates and derivatives (EC 5.1.3.-)
Comments:
- The enzymes isolated from the bacteria Pseudomonas cichorii, Pseudomonas sp. ST-24, Rhodobacter sphaeroides and Mesorhizobium loti catalyze the epimerization of various ketoses at the C3 position, interconverting D-fructose and D-psicose, D-tagatose and D-sorbose, D-ribulose and D-xylulose, and L-ribulose and L-xylulose.
- The specificity depends on the species.
